sn-1 acyl-lipid omega-3 desaturase (ferredoxin)
Rhea reaction RHEA:46784

Enzyme classification: EC 1.14.19.36, sn-1 acyl-lipid omega-3 desaturase (ferredoxin)
Equation: a 1-[(9Z,12Z)-octadecdienoyl]-2-acyl-glycerolipid + 2 reduced [2Fe-2S]-[ferredoxin] + O2 + 2 H(+) = a 1-[(9Z,12Z,15Z)-octadectrienoyl]-2-acyl-glycerolipid + 2 oxidized [2Fe-2S]-[ferredoxin] + 2 H2O
Left side:
- a 1-[(9Z,12Z)-octadecdienoyl]-2-acyl-glycerolipid [1-linoleoyl-2-acylglycerolipid]: CHEBI:87010; formula C22H36O5R2, charge 0; SMILES *OC[C@@H](COC(=O)CCCCCCC/C=C\C/C=C\CCCCC)OC(*)=O
- O2 [dioxygen]: CHEBI:15379; formula O2, charge 0; SMILES O=O
- 2 x reduced [2Fe-2S]-[ferredoxin]: GENERIC:10001; reactive part [2Fe-2S](1+) (CHEBI:33738)
- 2 x H(+) [hydron]: CHEBI:15378; formula H, charge 1; SMILES [H+]
Right side:
- a 1-[(9Z,12Z,15Z)-octadectrienoyl]-2-acyl-glycerolipid [1-α-linolenoyl 2-acylglycerolipid]: CHEBI:87023; formula C22H34O5R2, charge 0; SMILES *OC[C@@H](COC(=O)CCCCCCC/C=C\C/C=C\C/C=C\CC)OC(*)=O
- 2 x oxidized [2Fe-2S]-[ferredoxin]: GENERIC:10000; reactive part [2Fe-2S](2+) (CHEBI:33737)
- 2 x H2O [water]: CHEBI:15377; formula H2O, charge 0; SMILES O
Reaction SMILES (left to right): *OC[C@@H](COC(=O)CCCCCCC/C=C\C/C=C\CCCCC)OC(*)=O.S1[Fe]S[Fe+]1.S1[Fe]S[Fe+]1.O=O.[H+].[H+]>>*OC[C@@H](COC(=O)CCCCCCC/C=C\C/C=C\C/C=C\CC)OC(*)=O.S1[Fe+]S[Fe+]1.S1[Fe+]S[Fe+]1.[H]O[H].[H]O[H]
Status: approved, chemically balanced.
Cross-references: MetaCyc RXN-16071

Enzymes curated in Swiss-Prot (2 proteins, 2 organisms):
- Synechocystis sp. (strain ATCC 27184 / PCC 6803 / Kazusa): desB, sn-1 acyl-lipid omega-3 desaturase (ferredoxin) (Q79EF1; physiological direction left-to-right; experimental; PMID:7524725)
- Nostoc sp. (strain 36): desB, sn-1 acyl-lipid omega-3 desaturase (ferredoxin) (Q704F0; physiological direction left-to-right; by similarity)

Literature: PMID:7524725
